One subsystem of Koduru2022 - Lactobacillus casei LC5 (BioModels MODEL2210190003), a genome-scale metabolic model of Lacticaseibacillus casei: 6 reactions and 20 genes.

1. ATP hydrolase, EC 3.6.1.15
   ATP + H2O → ADP + H+ + Phosphate  (cytosol)
   Genes: COBRAProtein111

2. ATP synthase (three protons for one ATP), EC 3.6.3.14
   ADP [cytosol] + 3 H+ [unknownCompartment2] + Phosphate [cytosol] ⇌ ATP [cytosol] + H2O [cytosol] + 2 H+ [cytosol]
   Genes: COBRAProtein120 and COBRAProtein119 and COBRAProtein118 and COBRAProtein117 and COBRAProtein116 and COBRAProtein115 and COBRAProtein114 and COBRAProtein113

3. cytochrome bd-type quinol oxidase, subunit 1, EC 1.10.3.11
   O2 + 2 Ubiquinol-8 → 2 H2O + 2 Ubiquinone-8  (cytosol)
   Genes: COBRAProtein154 and COBRAProtein155 and COBRAProtein152 and COBRAProtein153 Closed in the default model.

4. Quinone reductase, EC 1.6.5.5
   H+ + NADPH + Ubiquinone-8 ⇌ NADP+ + Ubiquinol-8  (cytosol)
   Genes: COBRAProtein30 or COBRAProtein548 or COBRAProtein547 or COBRAProtein546

5. menaquinol oxidase (7:1 protons), EC 1.10.3.11
   2 H+ [cytosol] + Menaquinol 7 [cytosol] + 0.5 O2 [cytosol] → H2O [cytosol] + 2 H+ [unknownCompartment2] + Menaquinone 7 [cytosol]
   Genes: COBRAProtein155 and COBRAProtein154 and COBRAProtein157 and COBRAProtein156

6. NADH dehydrogenase (Menaquinone 7 & no proton), EC 1.6.5.3
   H+ + Menaquinone 7 + NADH → Menaquinol 7 + NAD+  (cytosol)
   Genes: COBRAProtein373

Subsystem: Oxidative phosphorylation